EC 1.1.1.43: phosphogluconate 2-dehydrogenase (BRENDA) (part 1 of 2)
Reaction: 6-phospho-D-gluconate + NAD(P)+ = 6-phospho-2-dehydro-D-gluconate + NAD(P)H + H+
Class: Oxidoreductases > Acting on the CH-OH group of donors > With NAD+ or NADP+ as acceptor
Synonyms: 2-keto-6-phosphogluconate reductase, 6-PGADHase, 6-PGDase, 6-PGDH, 6-phosphogluconate dehydrogenase, 6-phosphogluconate dehydrogenase (NAD), 6-phosphogluconate-dehydrogenase, 6-phosphogluconic dehydrogenase, 6-phosphoglucuronic acid dehydrogenase, 6PGAD, 6PGD, 6PGDH, gluconate 6-phosphate dehydrogenase, phosphogluconate dehydrogenase
BRENDA pathways: ketogluconate metabolism
KEGG pathways: Glutathione metabolism; Microbial metabolism in diverse environments; Pentose phosphate pathway
MetaCyc pathways: glucose degradation (oxidative); ketogluconate metabolism

Protein in Homo sapiens: pregnant and nonpregnant women [Kindzelskii 2004]; studied in [Bulbul 2008, Akkemik 2010]
Natural substrates and products in Homo sapiens: 6-phosphono-D-gluconate + NAD(P)+ -> 6-phospho-2-dehydro-D-gluconate + NAD(P)H (second step of hexose monophosphate shunt, i.e. HMS) [Kindzelskii 2004]
Substrates and products in Homo sapiens: 6-phospho-D-gluconate + NAD(P)+ -> 6-phospho-2-dehydro-D-gluconate + NAD(P)H [Kindzelskii 2004]; 6-phospho-D-gluconate + NADP+ -> 6-phospho-2-dehydro-D-gluconate + NADPH + H+ [Akkemik 2010]
Cofactors in Homo sapiens: NAD+ [Kindzelskii 2004]; NADP+ [Kindzelskii 2004]; NADPH [Akkemik 2010]
Inhibitors (-) in Homo sapiens: 5-(3alpha,7alpha,12alpha-triacetoxy-5-beta-cholanamido)-1,3,4-thiadiazole-2-sulfonamide [Bulbul 2008]; 5-(3alpha,7alpha,12alpha-trihydroxy-5-beta-cholanamido)-1,3,4-thiadiazole-2-sulfonamide [Bulbul 2008]; dorzolamide [Bulbul 2008]; not inhibited by 5-(3alpha-hydroxy-5-beta-cholanamido)-1,3,4-thiadiazole-2-sulfonamide, 5-(3alpha,12alpha-dihydroxy-5-beta-cholanamido)-1,3,4-thiadiazole-2-sulfonamide, 5-(3alpha,acetoxy-5-beta-cholanamido)-1,3,4-thiadiazole-2-sulfonamide, 5-(3,7,12-trioxo-5-beta-cholanamido)-1,3,4-thiadiazole-2-sulfonamide, and acetazolamide [Bulbul 2008]; 4-[(1R,2S)-1-hydroxy-2-{[2-(4-hydroxyphenyl)ethyl]amino}propyl]phenol (non-competitive inhibition) [Akkemik 2010]; dacarbazine (non-competitive inhibition) [Akkemik 2010]; Furosemide (non-competitive inhibition) [Akkemik 2010]; gadopentetic acid (non-competitive inhibition) [Akkemik 2010]; ketotifen (non-competitive inhibition) [Akkemik 2010]; meloxicam (non-competitive inhibition) [Akkemik 2010]; methotrexate (non-competitive inhibition) [Akkemik 2010]; metochloropramide (non-competitive inhibition) [Akkemik 2010]
Ki in Homo sapiens: 0.0042 mM for 5-(3alpha,7alpha,12alpha-triacetoxy-5-beta-cholanamido)-1,3,4-thiadiazole-2-sulfonamide [Bulbul 2008]; 0.0878 mM for 5-(3alpha,7alpha,12alpha-trihydroxy-5-beta-cholanamido)-1,3,4-thiadiazole-2-sulfonamide [Bulbul 2008]; 3.145 mM for dorzolamide [Bulbul 2008]; 0.002 mM for metochloropramide (25°C, pH 8.0, non-competitive inhibition) [Akkemik 2010]; 0.006 mM for 4-[(1R,2S)-1-hydroxy-2-{[2-(4-hydroxyphenyl)ethyl]amino}propyl]phenol (25°C, pH 8.0, non-competitive inhibition) [Akkemik 2010]; 0.008 mM for ketotifen (25°C, pH 8.0, non-competitive inhibition) [Akkemik 2010]; 0.01 mM for dacarbazine (25°C, pH 8.0, non-competitive inhibition) [Akkemik 2010]; 0.05 mM for meloxicam (25°C, pH 8.0, non-competitive inhibition) [Akkemik 2010]; 0.0734 mM for gadopentetic acid (25°C, pH 8.0, non-competitive inhibition) [Akkemik 2010]; 0.127 mM for Furosemide (25°C, pH 8.0, non-competitive inhibition) [Akkemik 2010]; 0.136 mM for methotrexate (25°C, pH 8.0, non-competitive inhibition) [Akkemik 2010]
IC50 in Homo sapiens: 0.00253 mM for 5-(3alpha,7alpha,12alpha-triacetoxy-5-beta-cholanamido)-1,3,4-thiadiazole-2-sulfonamide [Bulbul 2008]; 0.0601 mM for 5-(3alpha,7alpha,12alpha-trihydroxy-5-beta-cholanamido)-1,3,4-thiadiazole-2-sulfonamide [Bulbul 2008]; 1.41 mM for dorzolamide [Bulbul 2008]; 0.008 mM for ketotifen (25°C, pH 8.0, non-competitive inhibition) [Akkemik 2010]; 0.01 mM for dacarbazine (25°C, pH 8.0, non-competitive inhibition) [Akkemik 2010]; 0.05 mM for meloxicam (25°C, pH 8.0, non-competitive inhibition) [Akkemik 2010]; 0.125 mM for Furosemide (25°C, pH 8.0, non-competitive inhibition) [Akkemik 2010]; 0.142 mM for methotrexate (25°C, pH 8.0, non-competitive inhibition) [Akkemik 2010]; 3.27 mM for metochloropramide (25°C, pH 8.0, non-competitive inhibition) [Akkemik 2010]; 3.66 mM for 4-[(1R,2S)-1-hydroxy-2-{[2-(4-hydroxyphenyl)ethyl]amino}propyl]phenol (25°C, pH 8.0, non-competitive inhibition) [Akkemik 2010]; 209 mM for gadopentetic acid (25°C, pH 8.0, non-competitive inhibition) [Akkemik 2010]
Source tissue in Homo sapiens: neutrophil (of pregnant and nonpregnant women, enzyme undergoes retrograde transport to the microtubule-organizing centers in neutrophils from pregnant women, can be blocked by colchicine, anterograde distribution in cells from nonpregnant women) [Kindzelskii 2004]; erythrocyte [Bulbul 2008]
Purification in Homo sapiens: ammonium sulfate precipitation, 2',5'-ADP Sepharose 4B affinity chromatography, and Sephadex G-200 gel filtration [Bulbul 2008]; purified 2256times in a yield of 44.22% by using ammonium sulfate precipitation and 2', 5'-ADP Sepharose 4B affinity gel. Temperature of +4°C is maintained during the purification process [Akkemik 2010]
Names used in Homo sapiens: 6-PGDase [Kindzelskii 2004]; 6-phosphogluconate dehydrogenase [Kindzelskii 2004, Bulbul 2008]; 6PGDH [Akkemik 2010]

Protein in Burkholderia cepacia: ATCC 17616, synonymous with Pseudomonas cepacia [Lessie 1972, Lee 1974]; type I [Ben-Bassat 1980]
Natural substrates and products in Burkholderia cepacia: 6-phospho-D-gluconate + NAD(P)+ <=> 6-phospho-2-dehydro-D-gluconate + NAD(P)H [Lessie 1972, Lee 1974, Ben-Bassat 1980]
Substrates and products in Burkholderia cepacia: D-glucose-6-phosphate + NAD+ -> 2-dehydro-6-phospho-D-glucose + NADH (enzyme active with NAD+, 2% of the activity compared to 6-phosphogluconate when NAD+ is cofactor, no activity detected with NADP+ as cofactor) [Lee 1974]; D-glucose-6-phosphate + NADP+ -> 2-dehydro-6-phospho-D-glucose + NADPH (NADP-specific enzyme, 4% of the activity with 6-phosphogluconate) [Lee 1974]; glucose, 2-deoxyglucose, gluconate, fructose-6-phosphate, glucose-1-phosphate, fructose-1,6-diphosphate, ribulose-5-phosphate and 1,3-diphosphoglycerate are no substrates [Lee 1974]
Cofactors in Burkholderia cepacia: NAD+ [Lessie 1972, Lee 1974, Ben-Bassat 1980]; NADP+ [Lessie 1972, Ben-Bassat 1980]
Inhibitors (-) in Burkholderia cepacia: NADPH [Lessie 1972, Ben-Bassat 1980]; adenosine 5'-triphosphate (ATP inhibits the enzyme which is active with NAD+, not the NADP+ dependent activity) [Lee 1974]; guanosine 5'-triphosphate (GTP inhibits the NADP+ specific enzyme) [Lee 1974]; NADPH (inhibition is competitive with respect to NADP+) [Lee 1974]
KM in Burkholderia cepacia: 0.02 mM for 6-phospho-D-gluconate (isoform specific for NADP+ and isoform active with NAD+, with NADP+ as cofactor) [Lessie 1972]; 0.04 mM for 6-phospho-D-gluconate (isoform specific for NADP+, with NADP+ as cofactor, glucose grown bacteria) [Lessie 1972]; 0.04 mM for 6-phospho-D-gluconate (isoform specific for NADP+, with NADP+ as cofactor, 5 mM ATP, glucose grown bacteria) [Lessie 1972]; 0.2 mM for 6-phospho-D-gluconate (isoform active with NAD+, NADP+ as cofactor, glucose grown bacteria) [Lessie 1972]; 0.7 mM for 6-phospho-D-gluconate (isoform active with NAD as cofactor and isoform specific for NADP as cofactor, glucose grown bacteria) [Lessie 1972]; 2 mM for 6-phospho-D-gluconate (isoform active with NAD+ as cofactor, 5 mM ATP, glucose grown bacteria) [Lessie 1972]; 0.02 mM for 6-phospho-D-gluconate [Lee 1974]; 0.02 mM for NADP+ (enzyme active with NAD+ and NADP+-specific enzyme) [Lee 1974]; 0.2 mM for NAD+ [Lee 1974]; 0.2 mM for 6-phospho-D-gluconate [Lee 1974]; 0.3 mM for 6-phospho-D-gluconate (enzyme active with NAD+ or NADP+) [Lee 1974]; 0.7 mM for 6-phospho-D-gluconate [Lee 1974]; 1 mM for 6-phospho-D-gluconate (0.005 M GTP) [Lee 1974]
Specific activity in Burkholderia cepacia: 102 µmol/min/mg (coenzyme NAD+) [Lessie 1972]; 141 µmol/min/mg (coenzyme NADP+) [Lessie 1972]; 34 µmol/min/mg (NADP+ as cofactor) [Lee 1974]; 42.3 µmol/min/mg (NAD+ as cofactor) [Lee 1974]
Subunits in Burkholderia cepacia: dimer (2 * 40000, enzyme active with NAD+) [Lee 1974]; dimer (2 * 60000, enzyme specific for NADP+) [Lee 1974]
Molecular weight in Burkholderia cepacia: 40000 Da (2 * 40000, enzyme active with NAD+) [Lee 1974]; 60000 Da (2 * 60000, enzyme specific for NADP+) [Lee 1974]; 82000 Da (enzyme active with NAD+, sucrose density gradient sedimentation) [Lee 1974]; 84000 Da (enzyme active with NAD+, gel filtration) [Lee 1974]; 120000 Da (NADP+-specific enzyme, gel filtration) [Lee 1974]; 123000 Da (NADP+-specific enzyme, sucrose density gradient sedimentation) [Lee 1974]
pH optimum in Burkholderia cepacia: 8.5 (NADP-specific enzyme) [Lee 1974]; 8.5-9.5 (enzyme active with NAD+) [Lee 1974]
Storage in Burkholderia cepacia: 0°C both 6-phosphogluconate dehydrogenase species obtained by treatment with ammonium sulfate retain 100% of their activity when stored for several months [Lee 1974]
Names used in Burkholderia cepacia: 6-PGADHase [Lessie 1972]

Protein in Zea mays: maize, L. Pioneer HiBred International line B73 [Bailey-Serres 1992]; studied in [Tsanev 2002]
Natural substrates and products in Zea mays: 6-phospho-D-gluconate + NAD(P)+ <=> 6-phospho-2-dehydro-D-gluconate + NAD(P)H (enzyme belongs to the oxidative pentose phosphate pathway) [Bailey-Serres 1992]
Substrates and products in Zea mays: 6-phospho-D-gluconate + NAD(P)+ -> 6-phospho-2-dehydro-D-gluconate + NAD(P)H [Tsanev 2002]
Metals and ions in Zea mays: Mg2+ (activity increases slightly with 7.5 mM MgCl2) [Bailey-Serres 1992]; Mn2+ (activity increases slightly with 7.5 mM MnCl2) [Bailey-Serres 1992]
Inhibitors (-) in Zea mays: NADPH [Bailey-Serres 1992]
KM in Zea mays: 0.023 mM for NADP+ (7.5 mM MgCl2) [Bailey-Serres 1992]; 0.0422 mM for NADP+ [Bailey-Serres 1992]; 0.14 mM for 6-phospho-D-gluconate (7.5 mM MgCl2) [Bailey-Serres 1992]; 0.15 mM for 6-phospho-D-gluconate (1 mM MnCl2) [Bailey-Serres 1992]; 0.25 mM for NADP+ (0.01 mM NADPH) [Bailey-Serres 1992]; 0.32 mM for 6-phospho-D-gluconate [Bailey-Serres 1992]; 0.39 mM for 6-phospho-D-gluconate (0.01 mM NADPH) [Bailey-Serres 1992]
Specific activity in Zea mays: 20.8 µmol/min/mg [Bailey-Serres 1992]
Localisation in Zea mays: cytoplasm [Bailey-Serres 1992]; cytosol [Bailey-Serres 1992]; plastid [Bailey-Serres 1992]
Source tissue in Zea mays: leaf [Bailey-Serres 1992, Tsanev 2002]; root (from seedlings) [Bailey-Serres 1992]
Subunits in Zea mays: dimer [Bailey-Serres 1992]
Molecular weight in Zea mays: 55000 Da (SDS-PAGE) [Bailey-Serres 1992]
Purification in Zea mays: partial, electrophoretic isozyme pattern [Tsanev 2002]
Application in Zea mays: usage of isozymes as marker for chromosome identification and evaluation of introgression of genes in apomictic mode of reproduction of Tripsacum dactyloides into Zea mays [Tsanev 2002]
Names used in Zea mays: 6-phosphogluconate dehydrogenase [Tsanev 2002]

Protein in Rattus norvegicus: studied in [Silverberg 1973, Bublitz 1987, Ciftci 2008, Adem 2012]
Natural substrates and products in Rattus norvegicus: 6-phospho-D-gluconate + NAD(P)+ <=> 6-phospho-2-dehydro-D-gluconate + NAD(P)H [Silverberg 1973, Bublitz 1987]
Substrates and products in Rattus norvegicus: 6-phospho-D-gluconate + NAD(P)+ -> 6-phospho-2-dehydro-D-gluconate + NAD(P)H + H+ [Adem 2012]
Cofactors in Rattus norvegicus: NADP+ [Bublitz 1987]
Activators (+) in Rattus norvegicus: nicotine activates the muscle, lungs, and testicular 6PGD enzyme activity but has no effect on heart and liver 6PGD activity, when nicotine is administered with vitamin E the increase in 6PGD enzyme activity in muscle and testicles are lower, vitamin E may favourably increase 6PGD enzyme activity in liver in nicotine treated rats, while it has negligible effects on this enzyme activity in other tissues [Ciftci 2008]
Specific activity in Rattus norvegicus: the homogenate has a specific activity of 0.05 EU/mg, after 484fold purification the specific activity is 25 EU/mg [Adem 2012]
Localisation in Rattus norvegicus: cytoplasm [Bublitz 1987]; microsome [Bublitz 1987]
Source tissue in Rattus norvegicus: liver [Silverberg 1973, Bublitz 1987, Ciftci 2008]; heart [Ciftci 2008]; lung [Ciftci 2008]; muscle [Ciftci 2008]; testis [Ciftci 2008]; kidney [Adem 2012]
Subunits in Rattus norvegicus: homodimer (2 * 56000, SDS-PAGE) [Adem 2012]
Molecular weight in Rattus norvegicus: 102000 Da [Silverberg 1973]; 56000 Da (2 * 56000, SDS-PAGE) [Adem 2012]; 110000 Da (gel filtration) [Adem 2012]
Purification in Rattus norvegicus: ammonium sulfate precipitation, 2,5-ADP Sepharose 4B column chromatography, and Sephadex G-25 gel filtration [Adem 2012]
Names used in Rattus norvegicus: 6-phosphogluconate dehydrogenase [Ciftci 2008, Adem 2012]; 6PGD [Ciftci 2008, Adem 2012]

Protein in Pseudomonas sp.: C; W5 [Ben-Bassat 1980]
Natural substrates and products in Pseudomonas sp.: 6-phospho-D-gluconate + NAD(P)+ <=> 6-phospho-2-dehydro-D-gluconate + NAD(P)H [Ben-Bassat 1980]
Substrates and products in Pseudomonas sp.: D-glucose-6-phosphate + NAD+ -> 2-dehydro-6-phospho-D-glucose + NADH [Ben-Bassat 1980]
Cofactors in Pseudomonas sp.: NAD+ (dual specificity for both NAD+ and NADP+) [Ben-Bassat 1980]; NADP+ (dual specificity for both NAD+ and NADP+) [Ben-Bassat 1980]
Metals and ions in Pseudomonas sp.: Mg2+ (2 mM required for maximum activity) [Ben-Bassat 1980]
Inhibitors (-) in Pseudomonas sp.: ATP (with NAD+ as coenzyme, with NADP+ as coenzyme activity is less affected) [Ben-Bassat 1980]; NADH [Ben-Bassat 1980]; NADPH [Ben-Bassat 1980]
KM in Pseudomonas sp.: 0.02 mM for NADP+ [Ben-Bassat 1980]; 0.04 mM for NAD+ [Ben-Bassat 1980]; 0.1 mM for 6-phospho-D-gluconate [Ben-Bassat 1980]; 0.5 mM for NAD+ [Ben-Bassat 1980]
Specific activity in Pseudomonas sp.: 56.4 µmol/min/mg [Ben-Bassat 1980]
Subunits in Pseudomonas sp.: tetramer (4 * 55000, SDS-PAGE) [Ben-Bassat 1980]
Molecular weight in Pseudomonas sp.: 55000 Da (4 * 55000, SDS-PAGE) [Ben-Bassat 1980]; 220000 Da (gel filtration) [Ben-Bassat 1980]
pH optimum in Pseudomonas sp.: 8-9 [Ben-Bassat 1980]

Protein in Candida tropicalis: yeast, strain pK 233 [Tanaka 1976]
Natural substrates and products in Candida tropicalis: 6-phospho-D-gluconate + NAD(P)+ <=> 6-phospho-2-dehydro-D-gluconate + NAD(P)H (enzyme involved in hexose monophosphate pathway, correlated to the rate of fatty acid synthesis) [Tanaka 1976]
Substrates and products in Candida tropicalis: glucose does not serve as substrate [Tanaka 1976]
Cofactors in Candida tropicalis: NADP+ (NAD+ does not substitute NADP+) [Tanaka 1976]
Activators (+) in Candida tropicalis: ADP [Tanaka 1976]; AMP [Tanaka 1976]; ATP [Tanaka 1976]; D-glucose 6-phosphate [Tanaka 1976]; phosphoenolpyruvate [Tanaka 1976]
Inhibitors (-) in Candida tropicalis: fructose 1,6-bisphosphate [Tanaka 1976]
KM in Candida tropicalis: 0.028 mM for NADP+ [Tanaka 1976]; 0.094 mM for 6-phospho-D-gluconate [Tanaka 1976]
Specific activity in Candida tropicalis: 0.119 µmol/min/mg [Tanaka 1976]
pH optimum in Candida tropicalis: 8 [Tanaka 1976]
Stability in Candida tropicalis: 20% glycerol stabilizes the enzyme [Tanaka 1976]

Protein in Ovis aries: sheep [Silverberg 1973]; studied in [Laliotis 2010]
Natural substrates and products in Ovis aries: 6-phospho-D-gluconate + NAD(P)+ <=> 6-phospho-2-dehydro-D-gluconate + NAD(P)H [Silverberg 1973]
Source tissue in Ovis aries: liver [Silverberg 1973]; adipose tissue (a 6PGD gene expression pattern in ovines differing in weight is not followed by analogous changes of its enzymatic activity suggesting that other post transcription or post translation regulation is involved) [Laliotis 2010]
Subunits in Ovis aries: dimer (2 * 47000, SDS-PAGE) [Silverberg 1973]
Molecular weight in Ovis aries: 47000 Da (2 * 47000, SDS-PAGE) [Silverberg 1973]; 92000 Da (PAGE) [Silverberg 1973]; 94000 Da (sedimention-equilibrium measurement by the meniscus-depletion method, initial protein concentration 0.2 mg/ml) [Silverberg 1973]; 95000 Da (gel filtration) [Silverberg 1973]; 98000 Da (sedimention-equilibrium measurement by the meniscus-depletion method, initial protein concentration 0.4 mg/ml) [Silverberg 1973]; 129000 Da (short-column equilibrium sedimentation) [Silverberg 1973]
Names used in Ovis aries: 6PGDH [Laliotis 2010]

Protein in Pseudomonas fluorescens: studied in [Frampton 1961]
Natural substrates and products in Pseudomonas fluorescens: 6-phospho-D-gluconate + NAD(P)+ <=> 6-phospho-2-dehydro-D-gluconate + NAD(P)H [Frampton 1961]
Substrates and products in Pseudomonas fluorescens: 2-ketogluconate + NAD(P)H <=> D-gluconate + NAD(P)+ [Frampton 1961]; 6-phospho-2-dehydro-D-gluconate + NAD(P)H <=> 6-phospho-D-gluconate + NAD(P)+ [Frampton 1961]; fructose-6-phosphate and 2-keto-3-deoxy-6-phosphogluconate are not reduced [Frampton 1961]
Inhibitors (-) in Pseudomonas fluorescens: NaF [Frampton 1961]
KM in Pseudomonas fluorescens: 0.38 mM for 2-keto-6-phospho-D-gluconate (with NADPH as coenzyme) [Frampton 1961]; 0.66 mM for 2-keto-6-phospho-D-gluconate (with NADH as coenzyme) [Frampton 1961]
Specific activity in Pseudomonas fluorescens: 98.6 µmol/min/mg [Frampton 1961]
pH optimum in Pseudomonas fluorescens: 7.2-8 (coenzyme NADH) [Frampton 1961]; 7.4 (coenzyme NADPH) [Frampton 1961]
Storage in Pseudomonas fluorescens: 0°C freezing preserves activity for several days [Frampton 1961]

Protein in Oncorhynchus mykiss: studied in [Hisar 2009]
Substrates and products in Oncorhynchus mykiss: 6-phospho-D-gluconate + NADP+ -> 6-phospho-2-dehydro-D-gluconate + NADPH + H+ [Hisar 2009]
Cofactors in Oncorhynchus mykiss: NADPH [Hisar 2009]
Metals and ions in Oncorhynchus mykiss: Cd2+ (the activity of 6PGD is stimulated after three days in the liver at a dose of 1 mg/l Cd and on the first day in gill, liver and kidney tissues at doses of 3 and 5 mg/l Cd. The stimulation effect of the 5 mg/l dose of Cd on G6PD and 6PGD enzyme activities is significantly diminished) [Hisar 2009]
Function in Oncorhynchus mykiss: physiological function (6PGD enzymes functions to protect against cadmium toxicity) [Hisar 2009]
Source tissue in Oncorhynchus mykiss: gill [Hisar 2009]; kidney [Hisar 2009]; liver [Hisar 2009]
pH optimum in Oncorhynchus mykiss: 8 (assay at) [Hisar 2009]
Temperature optimum in Oncorhynchus mykiss: 25 °C (assay at) [Hisar 2009]
Names used in Oncorhynchus mykiss: 6PGDH [Hisar 2009]

Protein in Glaesserella parasuis: studied in [Fu 2012]
Function in Glaesserella parasuis: physiological function (the enzyme contributes to bacterial pathogenesis and functions as an adhesion and protective antigen in Haemophilus parasuis infection and immunity. The protein is capable of inhibiting the capacity of Haemophilus parasuis SH0165 cells of adhesion to swine alveolar epithelial cells by 69.5% and induces release of interleukin-6 and interleukin-8 by swine alveolar epithelial cells) [Fu 2012]
Localisation in Glaesserella parasuis: cell wall [Fu 2012]
Subunits in Glaesserella parasuis: x * 58000, SDS-PAGE [Fu 2012]
Molecular weight in Glaesserella parasuis: 58000 Da (x * 58000, SDS-PAGE) [Fu 2012]
Cloning in Glaesserella parasuis: expressed in Escherichia coli BL21(DE3) cells [Fu 2012]
Purification in Glaesserella parasuis: NiNTA column chromatography [Fu 2012]
Names used in Glaesserella parasuis: 6-phosphogluconate-dehydrogenase [Fu 2012]; 6PGD [Fu 2012]

Protein in [Candida] boidinii: methanol utilizing yeast [Ben-Bassat 1980, Bailey-Serres 1992]
Natural substrates and products in [Candida] boidinii: 6-phospho-D-gluconate + NAD(P)+ <=> 6-phospho-2-dehydro-D-gluconate + NAD(P)H [Ben-Bassat 1980, Bailey-Serres 1992]
Metals and ions in [Candida] boidinii: Mg2+ (20 mM required for maximum activity) [Ben-Bassat 1980]; Mg2+ [Bailey-Serres 1992]
KM in [Candida] boidinii: 0.013 mM for NADP+ [Ben-Bassat 1980]
Specific activity in [Candida] boidinii: 39.7 µmol/min/mg [Ben-Bassat 1980]
Molecular weight in [Candida] boidinii: 110000 Da [Ben-Bassat 1980]
pH optimum in [Candida] boidinii: 8-8.5 [Ben-Bassat 1980]

Protein in Ricinus communis: castor bean [Bailey-Serres 1992]
Natural substrates and products in Ricinus communis: 6-phospho-D-gluconate + NAD(P)+ <=> 6-phospho-2-dehydro-D-gluconate + NAD(P)H [Bailey-Serres 1992]
Metals and ions in Ricinus communis: Mg2+ (stimulated by MgCl2) [Bailey-Serres 1992]
Localisation in Ricinus communis: cytosol [Bailey-Serres 1992]; proplastid [Bailey-Serres 1992]
Source tissue in Ricinus communis: endosperm [Bailey-Serres 1992]
pH optimum in Ricinus communis: 7.8-8 [Bailey-Serres 1992]

Protein in Strongylocentrotus purpuratus: sea urchin [Swezey 1992]
Natural substrates and products in Strongylocentrotus purpuratus: 6-phospho-D-gluconate + NAD(P)+ <=> 6-phospho-2-dehydro-D-gluconate + NAD(P)H [Swezey 1992]
KM in Strongylocentrotus purpuratus: 0.014 mM for 6-phospho-D-gluconate (homogenates) [Swezey 1992]; 0.107 mM for 6-phospho-D-gluconate (permeabilized cells) [Swezey 1992]
Specific activity in Strongylocentrotus purpuratus: 24 µmol/min/mg [Swezey 1992]
Source tissue in Strongylocentrotus purpuratus: egg (fertilized and unfertilized eggs) [Swezey 1992]
Molecular weight in Strongylocentrotus purpuratus: 52000 Da [Swezey 1992]

Protein in Enterococcus faecalis: studied in [Lessie 1972, Lee 1974]; type I [Ben-Bassat 1980]
Natural substrates and products in Enterococcus faecalis: 6-phospho-D-gluconate + NAD(P)+ <=> 6-phospho-2-dehydro-D-gluconate + NAD(P)H [Lessie 1972, Lee 1974, Ben-Bassat 1980]
Inhibitors (-) in Enterococcus faecalis: ATP (NAD+-specific enzyme) [Lee 1974]; fructose 1,6-bisphosphate (NADP+-specific enzyme) [Lee 1974]; ATP [Ben-Bassat 1980]

Protein in Tripsacum dactyloides: studied in [Tsanev 2002]
Substrates and products in Tripsacum dactyloides: 6-phospho-D-gluconate + NAD(P)+ -> 6-phospho-2-dehydro-D-gluconate + NAD(P)H [Tsanev 2002]
Source tissue in Tripsacum dactyloides: leaf [Tsanev 2002]
Purification in Tripsacum dactyloides: partial, electrophoretic isozyme pattern [Tsanev 2002]
Application in Tripsacum dactyloides: usage of isozymes as marker for chromosome identification and evaluation of introgression of genes in apomictic mode of reproduction of Tripsacum dactyloides into Zea mays [Tsanev 2002]
Names used in Tripsacum dactyloides: 6-phosphogluconate dehydrogenase [Tsanev 2002]

Protein in Zea mays x Tripsacum dactyloides: hybrid, isozyme [Tsanev 2002]
Substrates and products in Zea mays x Tripsacum dactyloides: 6-phospho-D-gluconate + NAD(P)+ -> 6-phospho-2-dehydro-D-gluconate + NAD(P)H [Tsanev 2002]
Source tissue in Zea mays x Tripsacum dactyloides: leaf [Tsanev 2002]
Purification in Zea mays x Tripsacum dactyloides: partial, electrophoretic isozyme pattern [Tsanev 2002]
Application in Zea mays x Tripsacum dactyloides: usage of isozymes as marker for chromosome identification and evaluation of introgression of genes in apomictic mode of reproduction of Tripsacum dactyloides into Zea mays [Tsanev 2002]
Names used in Zea mays x Tripsacum dactyloides: 6-phosphogluconate dehydrogenase [Tsanev 2002]

Protein in Pseudomonas fluorescens A 3.12: studied in [Frampton 1961]
Natural substrates and products in Pseudomonas fluorescens A 3.12: 6-phospho-D-gluconate + NAD(P)+ <=> 6-phospho-2-dehydro-D-gluconate + NAD(P)H [Frampton 1961]
Substrates and products in Pseudomonas fluorescens A 3.12: 2-ketogluconate + NAD(P)H <=> D-gluconate + NAD(P)+ [Frampton 1961]; 6-phospho-2-dehydro-D-gluconate + NAD(P)H <=> 6-phospho-D-gluconate + NAD(P)+ [Frampton 1961]; fructose-6-phosphate and 2-keto-3-deoxy-6-phosphogluconate are not reduced [Frampton 1961]

Protein in Neurospora crassa: studied in [Lee 1974]
Natural substrates and products in Neurospora crassa: 6-phospho-D-gluconate + NAD(P)+ <=> 6-phospho-2-dehydro-D-gluconate + NAD(P)H [Lee 1974]
Subunits in Neurospora crassa: dimer (2 * 57000) [Lee 1974]
Molecular weight in Neurospora crassa: 57000 Da (2 * 57000) [Lee 1974]; 110000-120000 Da (NADP+-specific enzyme) [Lee 1974]

Protein in Lytechinus pictus: sea urchin [Swezey 1992]
Natural substrates and products in Lytechinus pictus: 6-phospho-D-gluconate + NAD(P)+ <=> 6-phospho-2-dehydro-D-gluconate + NAD(P)H [Swezey 1992]
Specific activity in Lytechinus pictus: 24 µmol/min/mg [Swezey 1992]
Source tissue in Lytechinus pictus: egg (fertilized and unfertilized eggs) [Swezey 1992]
Molecular weight in Lytechinus pictus: 52000 Da [Swezey 1992]

Protein in Pseudomonas aeruginosa: studied in [Lee 1974]
Natural substrates and products in Pseudomonas aeruginosa: 6-phospho-D-gluconate + NAD(P)+ <=> 6-phospho-2-dehydro-D-gluconate + NAD(P)H [Lee 1974]
Substrates and products in Pseudomonas aeruginosa: appears to lack 6PGAD except during growth on glucose or gluconate [Lee 1974]
Names used in Pseudomonas aeruginosa: 6PGAD [Lee 1974]

Protein in Eleutherococcus senticosus: studied in [Choi 2006]
Inhibitors (-) in Eleutherococcus senticosus: 30 kDa glycoprotein GF-AS (significant decrease in enzyme activity in chronic alcohol-treated rats) [Choi 2006]
Names used in Eleutherococcus senticosus: 6-PGDH [Choi 2006]; 6-phosphoglucuronic acid dehydrogenase [Choi 2006]

Protein in Enterobacter cloacae / Leuconostoc mesenteroides: studied in [Frampton 1961]
Natural substrates and products in Enterobacter cloacae / Leuconostoc mesenteroides: 6-phospho-D-gluconate + NAD(P)+ <=> 6-phospho-2-dehydro-D-gluconate + NAD(P)H [Frampton 1961]
Substrates and products in Enterobacter cloacae / Leuconostoc mesenteroides: 6-phospho-2-dehydro-D-gluconate + NAD(P)H <=> 6-phospho-D-gluconate + NAD(P)+ [Frampton 1961]

Protein in Cyberlindnera jadinii: studied in [Silverberg 1973]
Natural substrates and products in Cyberlindnera jadinii: 6-phospho-D-gluconate + NAD(P)+ <=> 6-phospho-2-dehydro-D-gluconate + NAD(P)H [Silverberg 1973]
Molecular weight in Cyberlindnera jadinii: 100000 Da [Silverberg 1973]

Protein in Pseudomonas sp. C: C [Ben-Bassat 1980]
Natural substrates and products in Pseudomonas sp. C: 6-phospho-D-gluconate + NAD(P)+ <=> 6-phospho-2-dehydro-D-gluconate + NAD(P)H [Ben-Bassat 1980]
Substrates and products in Pseudomonas sp. C: D-glucose-6-phosphate + NAD+ -> 2-dehydro-6-phospho-D-glucose + NADH [Ben-Bassat 1980]

Protein in Pseudomonas sp. W5: W5 [Ben-Bassat 1980]
Natural substrates and products in Pseudomonas sp. W5: 6-phospho-D-gluconate + NAD(P)+ <=> 6-phospho-2-dehydro-D-gluconate + NAD(P)H [Ben-Bassat 1980]
Substrates and products in Pseudomonas sp. W5: D-glucose-6-phosphate + NAD+ -> 2-dehydro-6-phospho-D-glucose + NADH [Ben-Bassat 1980]

Protein in Spinacia oleracea: spinach [Bailey-Serres 1992]
Natural substrates and products in Spinacia oleracea: 6-phospho-D-gluconate + NAD(P)+ <=> 6-phospho-2-dehydro-D-gluconate + NAD(P)H [Bailey-Serres 1992]
Source tissue in Spinacia oleracea: leaf [Bailey-Serres 1992]

References:
[Frampton 1961] Frampton, E.W.; Wood, W.A. Carbohydrate oxidation by Pseudomonas fluorescens VI. Conversion of 2-keto-6-phosphogluconate to pyruvate (1961), J. Biol. Chem., 236, 2571-2577.
[Lessie 1972] Lessie, T.G.; Vander Wyk, J.C. Multiple forms of Pseudomonas multivorans glucose-6-phosphate and 6-phosphogluconate dehydrogenases: Differences in size, pyridine nucleotide specificity, and suspectibility to inhibition by adenosine 5'-triphosphate (1972), J. Bacteriol., 110, 1107-1117.
[Silverberg 1973] Silverberg, M.; Dalziel, K. Crystalline 6-phosphogluconate dehydrogenase from sheep liver (1973), Biochem. Soc. Trans., 1, 1132-1134.
[Lee 1974] Lee, Y.N.; Lessie, T.G. Purification and characterization of the two 6-phosphogluconate dehydrogenase species from Pseudomonas multivorans (1974), J. Bacteriol., 120, 1043-1057.
[Tanaka 1976] Tanaka, A.; Takenaka, Y.; Hirai, M.; Fukui,S. Glucose-6-phosphate dehydrogenase and 6-phosphogluconate dehydrogenase of Candida tropicalis. Partial Purification and some properties (1976), Agric. Biol. Chem., 40, 1829-1835.
[Ben-Bassat 1980] Ben-Bassat, A.; Goldberg, I. Purification and properties of glucose-6-phosphate dehydrogenase (NADP+/NAD+) and 6-phosphogluconate dehydrogenase (NADP+/NAD+) from methanol-grown Pseudomonas C (1980), Biochim. Biophys. Acta, 611, 1-10.
[Bublitz 1987] Bublitz, C.; Lawler, C.A.; Steavenson, S. The topology of phosphogluconate dehydrogenases in rat liver microsomes (1987), Arch. Biochem. Biophys., 259, 22-28.
[Bailey-Serres 1992] Bailey-Serres, J.; Nguyen, M.T. Purification and characterization of cytosolic 6-phosphogluconate dehydrogenase in isozymes from maize (1992), Plant Physiol., 100, 1580-1583.
[Swezey 1992] Swezey, R.R.; Epel, D. The use of caged substrates to assess the activity of 6-phosphogluconate dehydrogenase in living sea urchin eggs (1992), Exp. Cell Res., 201, 366-372.
[Tsanev 2002] Tsanev, V.; Vladova, R.; Petkolicheva, K.; Kraptchev, B.; Milanov, C. Malate dehydrogenase, alcohol dehydrogenase, and 6-phosphogluconate dehydrogenase isozymes of Zea mays L. x Tripsacum dactyloides L. hybrids and parents (2002), Biol. Plant., 45, 517-522.
[Kindzelskii 2004] Kindzelskii, A.L.; Ueki, T.; Michibata, H.; Chaiworapongsa, T.; Romero, R.; Petty, H.R. 6-phosphogluconate dehydrogenase and glucose-6-phosphate dehydrogenase form a supramolecular complex in human neutrophils that undergoes retrograde trafficking during pregnancy (2004), J. Immunol., 172, 6373-6381.
[Choi 2006] Choi, J.S.; Yoon, T.J.; Kang, K.R.; Lee, K.H.; Kim, W.H.; Suh, Y.H.; Song, J.; Jung, M.H. Glycoprotein isolated from Acanthopanax senticosus protects against hepatotoxicity induced by acute and chronic alcohol treatment (2006), Biol. Pharm. Bull., 29, 306-314.
[Ciftci 2008] Ciftci, M.; Yilmaz, H.; Coban, T.A.; Gul, M.; Gumustekin, K.; Dane, S. Effects of nicotine and vitamin E on 6-phosphogluconate dehydrogenase activity in some rat tissues in vivo and in vitro (2008), J. Enzyme Inhib. Med. Chem., 23, 261-265.
[Bulbul 2008] Bulbul, M.; Erat, M. Investigation of the effects of some sulfonamide derivatives on the activities of glucose-6-phosphate dehydrogenase, 6-phospho gluconate dehydrogenase and glutathione reductase from human erythrocytes (2008), J. Enzyme Inhib. Med. Chem., 23, 418-423.
[Hisar 2009] Hisar, O.; Sönmez, A.; Beydemir, A.; Hisar, A.; Yanik, T.; Cronin, T. Kinetic behaviour of glucose 6-phosphate dehydrogenase and 6-phosphogluconate dehydrogenase in different tissues of rainbow trout (Oncorhynchus mykiss) exposed to non-lethal concentrations of cadmium (2009), Acta Vet. Brno, 78, 179-185.
[Laliotis 2010] Laliotis, G.P.; Trivizaki, S.; Bizelis, I.; Charismiadou, M.A.; Rogdakis, E. Enzymatic and mRNA transcript response of ovine 6-phosphogluconate dehydrogenase (6PGD) in respect to different weights from weaning to four months of age (2010), Anim. Biotechnol., 21, 149-155.
[Akkemik 2010] Akkemik, E.; Budak, H.; Ciftci, M. Effects of some drugs on human erythrocyte 6-phosphogluconate dehydrogenase: an in vitro study (2010), J. Enzyme Inhib. Med. Chem., 25, 476-479.
[Adem 2012] Adem, S.; Ciftci, M. Purification of rat kidney glucose 6-phosphate dehydrogenase, 6-phosphogluconate dehydrogenase, and glutathione reductase enzymes using 2,5-ADP Sepharose 4B affinity in a single chromatography step (2012), Protein Expr. Purif., 81, 1-4.
[Fu 2012] Fu, S.; Yuan, F.; Zhang, M.; Tan, C.; Chen, H.; Bei, W. Cloning, expression and characterization of a cell wall surface protein, 6-phosphogluconate dehydrogenase, of Haemophilus parasuis (2012), Res. Vet. Sci., 93, 57-62.